Reaction: 4-hydroxybenzoate + 2 H(+) + NADPH = 4-hydroxybenzaldehyde + NADP(+) + H2O
Mass and charge balanced.

The same reaction in each source database:
- KEGG: 4-Hydroxybenzaldehyde + NADP+ + H2O <=> 4-Hydroxybenzoate + NADPH + H+
- MetaCyc: 4-hydroxybenzaldehyde + NADP+ + H2O => 4-hydroxybenzoate + NADPH + 2 H+
- Rhea: 4-hydroxybenzaldehyde + NADP(+) + H2O = 4-hydroxybenzoate + NADPH + 2 H(+)
- SABIO-RK: H2O + NADP+ + 4-Hydroxybenzaldehyde = H+ + NADPH + 4-Hydroxybenzoate
- ModelSEED: H2O + NADP + p-Hydroxybenzaldehyde = NADPH + 2 H+ + 4-Hydroxybenzoate
- VMH: Water + Nicotinamide adenine dinucleotide phosphate + 4-Hydroxybenzaldehyde (iJN746) => Nicotinamide adenine dinucleotide phosphate - reduced + 2 h + 4-hydroxybenzoate

Names: 4-hydroxybenzaldehyde:NADP+ oxidoreductase; 4-Hydroxybenzaldehyde:NADP+ oxidoreductase; NADP-linked benzaldehyde dehydrogenase; R01294; benzaldehyde dehydrogenase (NADP); benzaldehyde dehydrogenase (NADP+); benzaldehyde:NADP+ oxidoreductase; benzaldehyde dehydrogenase (NADP(+)); 4-hydroxybenzaldehyde dehydrogenase (NADP(+))
EC numbers: 1.2.1.7 (benzaldehyde dehydrogenase (NADP(+))); 1.2.1.96 (4-hydroxybenzaldehyde dehydrogenase (NADP(+)))
Source identifiers: KEGG R01294, MetaCyc HYDROXYBENZALDEHYDE-OXIDATION-NADP-RXN, Rhea 47936, SABIO-RK 1509, ModelSEED rxn00958, VMH 4HBALDDH
MetaNetX MNXR106904
